Nateglinide Action Pathway (SMP0000453, PW000432)

Organism: Homo sapiens
Category: Metabolite Pathway / Drug Action

Reactions and transport
1. Transport: Potassium [Cytoplasm] => Potassium [Extracellular Space]; transporter: ATP-binding cassette sub-family C member 8 (ABCC8)
2. Transport: D-Glucose [Extracellular Space] => D-Glucose [Cytoplasm]; transporter: Solute carrier family 2, facilitated glucose transporter member 2 (SLC2A2)
3. Transport: Insulin (INS) [Cytoplasm] => Insulin (INS) [Extracellular Space]
4. Transport: Calcium [Extracellular Space] => Calcium [Cytoplasm]; transporter: L type Calcium channel (CACNA2D2, CACNB1, CACNA1A)

Regulation
Inhibition (-): Adenosine triphosphate [Cytoplasm]; ATP Inhibition of ABCC8; ATP-binding cassette sub-family C member 8 (ABCC8) [Cytoplasm]
Inhibition (-): ATP-binding cassette sub-family C member 8 (ABCC8) [Cell Membrane]; Nateglinide inhibition of ATP-binding cassette sub-family C member 8; Nateglinide [Cell Membrane]
Activation (+): Depolarization

Linked pathways
Depolarization; Glycolysis (SMP0000040) via Adenosine triphosphate, D-Glucose; ATP Inhibition of ABCC8; Nateglinide inhibition of ATP-binding cassette sub-family C member 8

Proteins
ATP-binding cassette sub-family C member 8 (ABCC8, Q09428); Insulin (INS, P01308); Voltage-dependent calcium channel subunit alpha-2/delta-2 (CACNA2D2, Q9NY47); Voltage-dependent P/Q-type calcium channel subunit alpha-1A (CACNA1A, O00555); Solute carrier family 2, facilitated glucose transporter member 2 (SLC2A2, P11168); Voltage-dependent L-type calcium channel subunit beta-1 (CACNB1, Q02641)

Metabolites
Adenosine triphosphate; Calcium; D-Glucose; Nateglinide; Potassium

Summary
Nateglinide is a non-sulfonylurea insulin secretagogue used in the treatment of type 2 diabetes. As the name of the drug class suggests, nateglinide acts on pancreatic beta-cells to stimulate insulin secretion. Under physiological conditions, insulin secretion from beta-cells is mediated by elevated glucose concentration in the blood. Glucose enters the cell via GLUT2 (SLC2A2) transporters. Once inside the cell, glucose is metabolized to produce ATP. High concentration of ATP will inhibit ATP-dependent potassium channels (ABCC8), which depolarizes the cell. Depolarization causes opening of voltage-gated calcium channels, allowing calcium to enter cell. High intracellular calcium subsequently stimulate vesicle exocytosis and insulin secretion. Nateglinide stimulate insulin secretion in a glucose-sensitive manner by inhibiting ATP-dependent potassium channels. As a result, there tends to be a lesser likelihood of hypoglycemia with nateglinide therapy compared to sulfonylureas.

References
PMID 11728565, PMID 18220763, PMID 21671119, PMID 16554811, PMID 7716548, PMID 3399500, PMID 14702039, PMID 16641997, PMID 11176968, PMID 10049321